Organism: Homo sapiens
Source: Membranome, membrane

Members (228):
1. A3GALT2, A4GALT, A4GNT, ABO, B3GALNT1, B3GALT1, B3GALT2, B3GALT4, B3GALT5, B3GALT6, B3GALT9, B3GAT1, B3GAT2, B3GAT3, B3GNT2, B3GNT3, B3GNT4, B3GNT5, B3GNT6, B3GNT7, B3GNT8, B3GNT9, B4GALNT1, B4GALNT2, B4GALNT3, B4GALNT4, B4GALT1, B4GALT2, B4GALT3, B4GALT4, B4GALT5, B4GALT6, B4GALT7, B4GAT1, BET1L, BPNT2, C1GALT1, C1orf43, C6orf89, CABP7, CALN1, CHPF, CHPF2, CHST1, CHST10, CHST11, CHST12, CHST13, CHST14, CHST15
2. CHST2, CHST3, CHST4, CHST5, CHST6, CHST7, CHST8, CHST9, CHSY1, CHSY3, CSGALNACT1, CSGALNACT2, CUX1, DNAJC5B, DYNAP, EBAG9, ECE2, EEF1AKMT4, EEF1AKMT4-ECE2, ENTPD6, EVA1C, FAM20B, FKRP, FKTN, FNDC3A, FURIN, FUT1, FUT10, FUT11, FUT2, FUT3, FUT4, FUT5, FUT6, FUT7, FUT8, FUT9, GAL3ST1, GAL3ST2, GAL3ST3, GAL3ST4, GALNT1, GALNT10, GALNT11, GALNT12, GALNT13, GALNT14, GALNT15, GALNT16, GALNT17
3. GALNT18, GALNT2, GALNT3, GALNT4, GALNT5, GALNT6, GALNT7, GALNT8, GALNT9, GALNTL6, GASK1B, GBGT1, GCNT1, GCNT2, GCNT3, GCNT4, GCNT7, GFY, GGTA1, GIMAP1, GIMAP4, GLCE, GLG1, GLT8D1, GLT8D2, GOLGA5, GOLGB1, GOLIM4, GOLM1, GOLM2, GOSR1, GOSR2, GXYLT1, GXYLT2, HEPACAM2, HS2ST1, HS3ST2, HS3ST3A1, HS3ST3B1, HS3ST4, HS3ST5, HS3ST6, HS6ST2, HS6ST3, IGF2R, ITM2B, LARGE1, LARGE2, LFNG, LMAN2
4. LST1, MAN1A1, MAN1A2, MAN1C1, MAN2A1, MAN2A2, MANEA, MANEAL, MBTPS1, MFNG, MGAT1, MGAT2, MGAT3, MGAT4A, MGAT4B, MGAT4C, MGAT5, MGAT5B, MUC3B, NAGPA, NDST1, NDST2, NDST3, NDST4, NSG2, PCSK5, PCSK7, POMGNT1, PTGES2, PXYLP1, QPCTL, QSOX1, RFNG, RNF24, RXYLT1, SORCS1, SORCS3, SORT1, SPRING1, ST3GAL1, ST3GAL2, ST3GAL3, ST3GAL4, ST3GAL5, ST3GAL6, ST6GAL1, ST6GAL2, ST6GALNAC1, ST6GALNAC2, ST6GALNAC3
5. ST6GALNAC4, ST6GALNAC5, ST6GALNAC6, ST8SIA1, ST8SIA2, ST8SIA3, ST8SIA4, ST8SIA5, ST8SIA6, STX10, STX16, STX6, TGOLN2, TMED10, TMED3, TMEM130, TMEM167A, TMEM167B, TMEM59L, TPST1, TPST2, UST, UXS1, WSCD1, WSCD2, XYLT1, XYLT2, ZFPL1

Category: Golgi apparatus membrane